npy2r (ZFIN:ZDB-GENE-040924-8)
Organism: Danio rerio
Type: Gene Ontology causal activity model

Annotated activities:
- npy2r has G protein-coupled receptor activity [sequence similarity: PMID 14743318]
- npy2r acts causally upstream of or within neuropeptide signaling pathway [sequence similarity: PMID 14743318]
- npy2r has neuropeptide binding [physical interaction: PMID 16257457]
Other statements:
- npy2r (located in membrane) [curator inference: PMID 14743318]